One subsystem of iAM_Pb448, a genome-scale metabolic model of Plasmodium berghei: 1 reaction and 1 gene.
The model file names no subsystems; reactions are grouped by the subsystem or pathway that their identifiers have in BiGG, VMH, KEGG or MetaCyc, so a group may be only a fragment of its pathway.

reaction | equation | compartment | EC | gene rule | PMID
Trans-hexaprenyltranstransferase | All trans Hexaprenyl diphosphate + Isopentenyl diphosphate -> All-trans-Heptaprenyl diphosphate + Diphosphate | cytosol | 2.5.1.- | PBANKA_030080 | -

Subsystem: Teichoic acid biosynthesis